# NCOA2
Organism: Homo sapiens

Complexes listed under this subunit:
- RXRB, NCOA2 [PDB; PDB:7a78]
- NR1H2, NCOA2 [PDB; PDB:3l0e]
- THRB, RXRA, NCOA2 [PDB; PDB:4zo1]
- RXRG x2, NCOA2 x2 [PDB; PDB:7a79]
- ESRRB x2, NCOA2 x2 [PDB; PDB:6lit]
- RARB, RXRA, NCOA2 x2 [PDB; PDB:5uan]
- RXRB, NR1H3, NCOA2 x2 [PDB; PDB:1uhl]
- RXRA x2, NR1H2 x2, NCOA2 x4 [PDB; PDB:4nqa]
- RXRA x2, NCOA2 x4, NR1H4 x2 [PDB; PDB:5z12]
- NR5A1 x2, NCOA2 x2 [PDB; PDB:1zdt, PDB:8daf]
- HNF4A x4, NCOA2 x4 [PDB; PDB:8c1l, PDB:4iqr]
- NCOA2 x2, ESR2 x2 [KEGG-MEDICUS, PDB; PDB:2yjd]
- NCOA2 x2 [PDB; PDB:4wg0, PDB:3gn8, PDB:4e2j, PDB:5i4v]
- RXRA, PPARG, NCOA2 x2 [PDB; PDB:3e00, PDB:3dzu, PDB:3dzy]
- AR, NCOA2 [PDB; PDB:2q7j, PDB:2ao6, PDB:1t63, PDB:1t65, PDB:2q7l]
- NR5A2, NCOA2 x2 [PDB; PDB:7tt8, PDB:4dos, PDB:6or1, PDB:5syz, PDB:6oqy, PDB:1zdu, PDB:4pld, PDB:6vc2]
- RORC x2, NCOA2 x2 [PDB; PDB:5g44, PDB:7w3p, PDB:5apj, PDB:6esn, PDB:5ni7, PDB:5yp5, PDB:5g42, PDB:5ni8]
- THRB x2, NCOA2 x2 [PDB; PDB:9j0k, PDB:7wlx, PDB:6knu, PDB:6knv, PDB:7wmh, PDB:6kke, PDB:7wmo, PDB:7wmn]
- NR3C1 x2, NCOA2 x2 [PDB; PDB:3k22, PDB:1m2z, PDB:1p93, PDB:3e7c, PDB:4udd, PDB:5g3j, PDB:5nft, PDB:4p6w]
- NCOA2 x2, NR1H4 x2 [PDB; PDB:5iaw, PDB:5wzx, PDB:5yxl, PDB:5ick, PDB:9lq3, PDB:6hl1, PDB:5q17, PDB:7vue]
- PPARgamma-NCOA2 activated nuclear receptor complex: PPARG, NCOA2 [ComplexPortal; PMID 15258145, 14755292; PDB:1wm0]
- RARalpha-NCOA2 activated retinoic acid receptor complex: RARA x2, NCOA2 x2 [ComplexPortal, PDB; PMID 9430642, 22642567, 14755292; PDB:7apo]
- RXRalpha-RARalpha-NCOA2 retinoic acid receptor complex: RARA, RXRA, NCOA2 x2 [ComplexPortal; PMID 21152046, 14755292; PDB:1DSZ, PDB:3A9E, PDB:1DKF]
- RXRalpha-NCOA2 activated retinoic acid receptor complex: RXRA x2, NCOA2 x2 [ComplexPortal, PDB; PMID 26820900, 11981034, 17947383, 20063036, 26289479, 14755292, 21049972, 24187139; PDB:4zo1, PDB:3fug, PDB:4rme, PDB:5lyq, PDB:2p1u, PDB:4rfw, PDB:7a77, PDB:6lb5]